Network: Prosaposin (PSAP) cleavage into saposins
KEGG network element N02036, Homo sapiens
Type: Reference

[Definition]
PSAP -- Cathepsins -> SAPA,SAPB,SAPC,SAPD

[Steps]
Step 1: PSAP is converted or moved to SAPA,SAPB,SAPC,SAPD (PSAP) by Cathepsins (CTSD, CTSB, CTSE, CTSG, CTSK, CTSL, CTSV, CTSS).

[Genes]
PSAP; prosaposin isoform a preproprotein (GeneID 5660)
CTSD; cathepsin D preproprotein (GeneID 1509)
CTSB; cathepsin B isoform 1 preproprotein (GeneID 1508)
CTSE; cathepsin E isoform a preproprotein (GeneID 1510)
CTSG; cathepsin G preproprotein (GeneID 1511)
CTSK; cathepsin K preproprotein (GeneID 1513)
CTSL; procathepsin L isoform 1 preproprotein (GeneID 1514)
CTSV; cathepsin L2 preproprotein (GeneID 1515)
CTSS; cathepsin S isoform 1 preproprotein (GeneID 1520)

[Network maps]
Lysosome (nt06551)

[Pathways]
Lysosome biogenesis (hsa04142)

[References]
Hodul M et al. Prosaposin Is Cleaved Into Saposins by Multiple Cathepsins in a Progranulin-Regulated Fashion. J Neurochem 170:e70357 (2026) doi:10.1111/jnc.70357
